Text mining of the figure suggests these Homo sapiens genes: PPIC, TAGLN2, PAH, ILK
Text mining of the figure suggests these Mus musculus genes: Ppic, Tagln2, Pah, Ilk

Caption: Regulation of myosin light-chain phosphatase (MLCP) through regulation of myosin phosphatase target subunit 1 (MYPT1). (A) Active MLCP dephosphorylates the light chain of myosin (MLC20) at the Ser19 residue and induces smooth muscle relaxation. (B) Signaling pathway mediated by RhoA kinase (ROCK). Several agonists activate the RhoA–ROCK pathway. RhoA activation is dependent on GTP and can induce ROCK activity. ROCK phosphorylates the MYPT1 subunit of MLCP to inhibit its activity and maintain smooth muscle contraction. (C) Signaling mediated by integrin-linked kinase (ILK). ILK phosphorylates MYPT1 at Thr696, inhibiting its phosphatase activity or activating the endogenous PP1c inhibitors CPI-17 and phosphatase holoenzyme inhibitor (PHI-1) by phosphorylation. (D) Signaling mediated by Zipper-interacting protein kinase (ZIPK). ZIPK phosphorylates MYPT1 at Thr696 to inactivate MLCP. (E) Signaling mediated by p21-activated kinase (PAK-1). (F–H) Activation pathway of MYPT1 mediated by protein kinases. (F) Protein kinase C (PKC) is involved in the activation of CPI-17, PHI-1 and arachidonic acid and dissociation of the PP1c–MYPT1 complex, which directly inactivates MLCP and results in sustained contraction. (G,H) Activation of cAMP-dependent protein kinase A (PKA) and cGMP-dependent protein kinase G (PKG) is responsible for phosphorylation of MYPT1 at various serine residues and one threonine residue. (I) Phosphorylation of the regulatory subunit MYPT1 at Thr850 and PKC/arachidonic acid induce dissociation of the PP1c-MYPT1 complex. (J) After dissociation of the complex, PP1c binds to another of its regulatory subunits, such as glycogen-targeting subunit of protein phosphatase 1 (GM) or myosin-binding subunit 85 kDa (MBS85). GM also competes with MYPT1 for binding with the PP1c catalytic subunit. PKA is involved in dissociation of the PP1c–GM complex. (K) Transgelin-2 (TAGLN2) dephosphorylates MYPT1 at Thr853. The black and blue arrows show the pathways in airway smooth muscle and in tissues other than airway smooth muscle, respectively. The blue dotted lines indicate the known pathways leading to dissociation of the PP1c–MYPT1 and PP1c–GM complexes.
Paper: Regulation of Myosin Light-Chain Phosphatase Activity to Generate Airway Smooth Muscle Hypercontractility. Mayra D. Álvarez-Santos, et al. Front Physiol. 2020;11:701. PMC7333668, F1
Pathway figure: Myosin light-chain phosphatase (MLCP) through regulation of myosin phosphatase target subunit 1 (MYPT1)
